SH3GL2 (SH3 domain containing GRB2 like 2, endophilin A1)
Homo sapiens, PhosphoSitePlus regulatory sites

Protein type: Adaptor/scaffold; Membrane protein, peripheral; Vesicle
UniProt: Q99962

Modified sites with a known effect (1):
- T14 phosphorylation: KKQFHKAtQKVSEKV | domain BAR | function: molecular association, regulation | protein binding: SH3KBP1 (disrupted) | PMID 16164598
